Cd22 (MGI:MGI:88322)
Organism: Mus musculus
Type: Gene Ontology causal activity model

Annotated activities:
- Cd22 has coreceptor activity [author statement supported by traceable reference: PMID 11606382]
- Cd22 acts causally upstream of or within cell surface receptor signaling pathway [author statement supported by traceable reference: PMID 11606382]
Other statements:
- Cd22 (located in external side of plasma membrane) [direct assay: PMID 8418208]
- Cd22 (located in plasma membrane) [physical interaction: PMID 11606382]